Candidate Homo sapiens genes, from OCR of the figure and alias matching: TLR4, JAK2, TOLLIP, MYD88, TRA, F2, MTOR, GRB2, DAXX

Caption: Schematic showing multiple signaling pathways of HSYA. The four crucial signaling pathways were displayed above, including NF-κB signaling pathway, PI3K-Akt signaling pathway, MAPK signaling pathway (Erk1/2, JNK, p38 signaling pathway), and Nrf2/HO-1 signaling pathway.
Paper: Hydroxysafflor Yellow A: A Systematical Review on Botanical Resources, Physicochemical Properties, Drug Delivery System, Pharmacokinetics, and Pharmacological Effects. Feng Zhao, et al. Front Pharmacol. 2020;11:579332. PMC7849182, FIGURE 8
Pathway figure: Schematic showing multiple signaling pathways of HSYA
